Regulon: THA_1503 regulon
Organism: Petrotoga mobilis SJ95
Source: RegPrecise 3
Regulator type: Transcription factor
Size: 4 genes in 1 operons
Method: comparative genomics reconstruction; positions are relative to the first gene's start codon
Biological process: Multidrug resistance; Multidrug efflux
Regulator family: GntR/Others
Regulator locus tag: Pmob_0664
Regulog: THA_1503 - Thermotogales

Regulated operons:
- THA_1504-THA_1503-THA_1502-THA_1501. Site: TGTGTTATAGTTAAATATAACAAC at -46 (score 6.2). Genes: THA_1504 (Pmob_0665): hypothetical protein; THA_1503 (Pmob_0664): Transcriptional regulator, GntR family; THA_1502 (Pmob_0663): ABC transporter, permease protein; THA_1501 (Pmob_0662): ABC transporter, ATP-binding protein.
